A KEGG ortholog group

Functional classification
- KEGG Orthology (KO) > Not Included in Pathway or Brite > Unclassified: genetic information processing > Viral proteins

This ortholog is Aeromonas phage endonuclease.
KEGG ortholog K27635
